RHEA:10712: phenylalanine 2-monooxygenase

Enzyme classification: EC 1.13.12.9, phenylalanine 2-monooxygenase
Equation: L-phenylalanine + O2 = 2-phenylacetamide + CO2 + H2O
Left side:
- L-phenylalanine [L-phenylalanine zwitterion]: CHEBI:58095; formula C9H11NO2, charge 0; SMILES [NH3+][C@@H](Cc1ccccc1)C(=O)[O-]
- O2 [dioxygen]: CHEBI:15379; formula O2, charge 0; SMILES O=O
Right side:
- 2-phenylacetamide: CHEBI:16562; formula C8H9NO, charge 0; SMILES NC(=O)Cc1ccccc1
- CO2 [carbon dioxide]: CHEBI:16526; formula CO2, charge 0; SMILES O=C=O
- H2O [water]: CHEBI:15377; formula H2O, charge 0; SMILES O
Reaction SMILES (left to right): [NH3+][C@@H](CC1=CC=CC=C1)C(=O)[O-].O=O>>NC(=O)CC1=CC=CC=C1.O=C=O.[H]O[H]
Status: approved, chemically balanced.
Gene Ontology function: GO:0050172 phenylalanine 2-monooxygenase activity
Cross-references: MetaCyc PHENYLALANINE-2-MONOOXYGENASE-RXN; KEGG R00690

Enzymes curated in Swiss-Prot (1 proteins, 1 organisms):
- Pseudomonas sp: Phenylalanine 2-monooxygenase precursor (Q5W9R9; experimental; PMID:16567420, PMID:6885723, PMID:7174643)

Literature: PMID:3818566, PMID:6501250, PMID:6885723, PMID:6692570, PMID:16567420, PMID:7174643
